Reaction: acetyl-CoA + propanoyl-CoA = 3-Ocopentanoyl-CoA + CoA
Not balanced or not checked.
Compounds:
- acetyl-CoA (MNXM1104266; chebi:57288), C23H34N7O17P3S, charge -4, SMILES CC(=O)SCCNC(=O)CCNC(=O)[C@H](O)C(C)(C)COP(=O)([O-])OP(=O)([O-])OC[C@H]1O[C@@H](N2C=NC3=C2N=CN=C3N)[C@H](O)[C@@H]1OP(=O)([O-])[O-]
- propanoyl-CoA (MNXM1364266; chebi:57392), C24H36N7O17P3S, charge -4, SMILES CCC(=O)SCCNC(=O)CCNC(=O)[C@H](O)C(C)(C)COP(=O)([O-])OP(=O)([O-])OC[C@H]1O[C@@H](N2C=NC3=C2N=CN=C3N)[C@H](O)[C@@H]1OP(=O)([O-])[O-]
- 3-Ocopentanoyl-CoA (MNXM147794; biggM:3optcoa)
- CoA (MNXM727276; chebi:57287), C21H32N7O16P3S, charge -4, SMILES CC(C)(COP(=O)([O-])OP(=O)([O-])OC[C@H]1O[C@@H](N2C=NC3=C2N=CN=C3N)[C@H](O)[C@@H]1OP(=O)([O-])[O-])[C@@H](O)C(=O)NCCC(=O)NCCS

The same reaction in each source database:
- BiGG: Coenzyme A + 3-Ocopentanoyl-CoA = Acetyl-CoA + Propanoyl-CoA

Names: Acetyl-CoA C-acyltransferase (3-oxovaleryl-CoA)

Source identifiers: BiGG VCACT
MetaNetX MNXR105195
